microcin B17 precursor peptide containing azole residues (cpd47495) in ModelSEED biochemistry

formula C120H158N49O46R2S4, charge 1; SMILES *[NH2+][C@@H](*)C(=O)N[C@H](C(=O)NCC(=O)N[C@H](C(=O)NCC(=O)NCC(=O)NCC(=O)NCC(=O)NCC(=O)NCC(=O)NCC(=O)NCC(=O)NCC(=O)NCc1nc(-c2nc(C(=O)NCC(=O)NCC(=O)N[C@@H](CCC(N)=O)C(=O)NCC(=O)NCC(=O)NCc3nc(C(=O)NCC(=O)NCc4csc(C(=O)N[C@@H](CO)C(=O)N[C@@H](CC(N)=O)C(=O)NCc5nc(-c6nc(C(=O)NCC(=O)NCC(=O)N[C@@H](CC(N)=O)C(=O)NCC(=O)NCc7nc(C(=O)NCC(=O)NCc8nc(C(=O)NCC(=O)N[C@@H](CO)C(=O)N[C@H](Cc9c[nH]c[nH+]9)C(=O)N[C@@H](C(=O)[O-])[C@@H](C)CC)co8)co7)co6)cs5)n4)cs3)cs2)co1)[C@@H](C)CC)C(C)C

MetaCyc CPD-22802

Formed in:
- 8 ATP + 8 O2 + microcin B17 precursor peptide (McbA) <=> 8 ADP + 8 Phosphate + 8 H2O2 + 9 H+ + microcin B17 precursor peptide containing azole residues (rxn58360)
Consumed in:
- H2O + microcin B17 precursor peptide containing azole residues <=> Peptides-holder + microcin B17 (rxn57412)